Potassium-activated aldehyde dehydrogenase, mitochondrial (ALD4, YOR374W, UniProt P46367); also called K(+)-activated acetaldehyde dehydrogenase, K(+)-ACDH

Organism: Saccharomyces cerevisiae S288C
EC: 1.2.1.5
Location: Mitochondrion matrix
General function: Involved in oxidoreductase activity
Specific function: An aldehyde + NAD(+) + H(2)O = an acid + NADH

Reactions
Acetaldehyde + Coenzyme A + NAD => NADH + hydron + Acetyl-CoA
NADP + Acetaldehyde + water => Acetic acid + NADPH + hydron
NAD + Acetaldehyde + water => NADH + Acetic acid + hydron
Indoleacetaldehyde + NAD + water => NADH + hydron + indole-3-acetate
Indoleacetaldehyde + NADP + water => NADPH + hydron + indole-3-acetate
NAD + 4-aminobutanal + water => NADH + gamma-Aminobutyric acid + hydron

Pathways
Fatty acid metabolism (PW002460); Pyruvate metabolism (PW002447); Tryptophan metabolism (PW002442); beta-Alanine metabolism (PW002381); threonine metabolism (PW002401); Arginine and proline metabolism (ec00330); Fatty acid metabolism (ec00071); Glycerolipid metabolism (ec00561); Glycolysis / Gluconeogenesis (ec00010); Histidine metabolism (ec00340)

Metabolites
Acetaldehyde; Coenzyme A; Acetic acid; NAD; NADH; Acetyl-CoA; gamma-Aminobutyric acid; Indoleacetaldehyde; NAD(+); NADPH; NADP; indole-3-acetate; 4-aminobutanal; hydron; water

Gene Ontology
Function: catalytic activity; oxidoreductase activity
Process: metabolic process; oxidation reduction

References
PMID 9169874, PMID 1989592, PMID 9150920, PMID 9675847, PMID 11502169, PMID 14562106, PMID 17761666